A KEGG ortholog group

## Pathways
  Phagosome (map04145)
  Complement and coagulation cascades (map04610)
  Staphylococcus aureus infection (map05150)
  Coronavirus disease - COVID-19 (map05171)

## Diseases
  Mannose-binding lectin pathway component defects (H00105)
  Tuberculosis (H00342)

## Functional classification
  KEGG Orthology (KO) > Brite Hierarchies > Protein families: genetic information processing > Membrane trafficking
  KEGG Orthology (KO) > Brite Hierarchies > Protein families: signaling and cellular processes > Lectins
  Membrane trafficking > Endocytosis > Phagocytosis > Opsonins
  Lectins > C-Type lectins > Collectins

Name of this ortholog: mannose-binding lectin
KEGG ortholog K03991
Symbol: MBL

## Genes in model organisms
  Homo sapiens (human): MBL2
  Mus musculus (house mouse): Mbl1, Mbl2
  Rattus norvegicus (rat): Mbl1, Mbl2
  Danio rerio (zebrafish): hbl1, hbl4, hbl2

## References
  Holmskov UL. Collectins and collectin receptors in innate immunity. APMIS Suppl 100:1-59 (2000)
  Nauta AJ et al. Mannose-binding lectin engagement with late apoptotic and necrotic cells. Eur J Immunol 33:2853-63 (2003) doi:10.1002/eji.200323888
